Steroid hormone biosynthesis in Pan troglodytes (Chimpanzee)

Class: Steroid hormone biosynthesis

Member: Steroid 17-alpha-hydroxylase/17,20 lyase, gene CYP17A1, UniProt Q8HYN1, EC 1.14.14.19, 1.14.14.32
  a C21-steroid + reduced [NADPH--hemoprotein reductase] + O2 => a 17alpha-hydroxy-C21-steroid + oxidized [NADPH--hemoprotein reductase] + H2O + H(+) [RHEA:65760]
  progesterone + reduced [NADPH--hemoprotein reductase] + O2 => 17alpha-hydroxyprogesterone + oxidized [NADPH--hemoprotein reductase] + H2O + H(+) [RHEA:46308]
  pregnenolone + reduced [NADPH--hemoprotein reductase] + O2 => 17alpha-hydroxypregnenolone + oxidized [NADPH--hemoprotein reductase] + H2O + H(+) [RHEA:50236]
  17alpha-hydroxyprogesterone + reduced [NADPH--hemoprotein reductase] + O2 => androst-4-ene-3,17-dione + acetate + oxidized [NADPH--hemoprotein reductase] + H2O + 2 H(+) [RHEA:14753]
  17alpha-hydroxyprogesterone + reduced [NADPH--hemoprotein reductase] + O2 => 16alpha,17alpha-dihydroxyprogesterone + oxidized [NADPH--hemoprotein reductase] + H2O + H(+) [RHEA:53216]
  16alpha,17alpha-dihydroxyprogesterone + reduced [NADPH--hemoprotein reductase] + O2 => 6beta,16alpha,17alpha-trihydroxyprogesterone + oxidized [NADPH--hemoprotein reductase] + H2O + H(+) [RHEA:53220]
  17alpha-hydroxypregnenolone + reduced [NADPH--hemoprotein reductase] + O2 => 3beta-hydroxyandrost-5-en-17-one + acetate + oxidized [NADPH--hemoprotein reductase] + H2O + 2 H(+) [RHEA:50244]
  16alpha,17alpha-dihydroxypregnenolone + reduced [NADPH--hemoprotein reductase] + O2 => 3beta,16alpha-dihydroxy-androst-5-en-17-one + acetate + oxidized [NADPH--hemoprotein reductase] + H2O + 2 H(+) [RHEA:53224]
  3beta-hydroxyandrost-5-en-17-one + reduced [NADPH--hemoprotein reductase] + O2 => 3beta,16alpha-dihydroxy-androst-5-en-17-one + oxidized [NADPH--hemoprotein reductase] + H2O + H(+) [RHEA:47220]
  androst-4-ene-3,17-dione + reduced [NADPH--hemoprotein reductase] + O2 => 16alpha-hydroxyandrost-4-ene-3,17-dione + oxidized [NADPH--hemoprotein reductase] + H2O + H(+) [RHEA:53228]
  Cofactors: heme
  Regulation: Regulated predominantly by intracellular cAMP levels. The 17,20-lyase activity is stimulated by cytochrome b5, which acts as an allosteric effector increasing the Vmax of the lyase activity.
  Location: Endoplasmic reticulum membrane. Microsome membrane
  Function: A cytochrome P450 monooxygenase involved in corticoid and androgen biosynthesis. Catalyzes 17-alpha hydroxylation of C21 steroids, which is common for both pathways. A second oxidative step, required only for androgen synthesis, involves an acyl-carbon cleavage. The 17-alpha hydroxy intermediates, as part of adrenal glucocorticoids biosynthesis pathway, are precursors of cortisol. Hydroxylates steroid hormones, pregnenolone and progesterone to form 17-alpha hydroxy metabolites, followed by the cleavage of the C17-C20 bond to form C19 steroids, dehydroepiandrosterone (DHEA) and androstenedione. Has 16-alpha hydroxylase activity. Catalyzes 16-alpha hydroxylation of 17-alpha hydroxy pregnenolone, followed by the cleavage of the C17-C20 bond to form 16-alpha-hydroxy DHEA. Also 16-alpha hydroxylates androgens, relevant for estriol synthesis. Mechanistically, uses molecular oxygen inserting one oxygen atom into a substrate, and reducing the second into a water molecule, with two electrons provided by NADPH via cytochrome P450 reductase (CPR; NADPH-ferrihemoprotein reductase).
  Evidence for the pathway: by similarity
